A lipid-related gene of Rattus norvegicus (LIPID MAPS Proteome Database).

Similarity: Belongs to the calycin superfamily. Fatty-acid binding protein (FABP) family
GO function: cholesterol binding (IEA); fatty acid binding (IEA); transporter activity (IEA)
GO process: membrane organization (IEA)
Domains: Calycin; Calycin-like; Cytosolic fatty-acid binding; Lipocalin/cytosolic fatty-acid binding domain

Name of this entry: Pmp2, peripheral myelin protein 2 (Rattus norvegicus).